Pyroptosis-immunity-microbiota axis in upper gastrointestinal bleeding
Pyroptosis-immunity-microbiome axis in acute upper gastrointestinal bleeding: mechanisms, risk prediction, and individualized strategies. Lijun Mei, et al. Front Med (Lausanne). 2026 Jun 01;13(NA). PMC13265357, F2

Pyroptosis-immunity-microbiota axis in upper gastrointestinal bleeding. This illustration depicts the pyroptosis-immunity-microbiota axis in upper GI bleeding. Damaged mucosal barrier allows microbiota translocation, which activates the TLR4/MyD88/NF-κB pathway and induces NLRP3 inflammasome assembly in gastric epithelial cells. Inflammasome-associated caspases (1/4/5/11) cleave GSDMD, causing pyroptotic cell lysis and release of HMGB1 and pro-inflammatory cytokines, which recruit immune cells and amplify inflammation. Vascular disruption leads to red blood cell (RBC) extravasation. Protective mediators including PGE₂ and SCFAs support mucosal healing and immune regulation to counteract pathological progression

Text mining of the figure suggests these Homo sapiens genes: GKN2, MYD88, TLR4, NLRP3, GSDMD, HMGB1
